A compound

Properties
* Formula: C26H30O8
* Exact mass: 470.1941
* Mol weight: 470.51

Name of this compound: Isobutyrylmallotochromene
KEGG compound C09009

Cross-references
* CAS: 116964-16-0
* PubChem: 11201
* KNApSAcK: C00002430
